Reaction: 1,2-Diacyl-sn-glycerol(16:1(9Z)/16:0) + Phosphatidylethanolamine(14:0/20:5(5Z,8Z,11Z,14Z,17Z)) = Triacylglycerol (16:1(9Z)/16:0/20:5(5Z,8Z,11Z,14Z,17Z)) + 1-tetradecanoyl-sn-glycero-3-phosphoethanolamine
Not balanced or not checked.
Compounds:
- 1,2-Diacyl-sn-glycerol(16:1(9Z)/16:0) (MNXM1091520; biggM:12dgr1619Z160)
- Phosphatidylethanolamine(14:0/20:5(5Z,8Z,11Z,14Z,17Z)) (MNXM1093843; biggM:pe140205n3)
- Triacylglycerol (16:1(9Z)/16:0/20:5(5Z,8Z,11Z,14Z,17Z)) (MNXM1094193; biggM:tag1619Z160205n3)
- 1-tetradecanoyl-sn-glycero-3-phosphoethanolamine (MNXM1369092; chebi:84299), C19H40NO7P, charge 0, SMILES CCCCCCCCCCCCCC(=O)OC[C@@H](O)COP(=O)([O-])OCC[NH3+]

The same reaction in each source database:
- BiGG: 1-Acyl-sn-glycero-3-phosphoethanolamine (n-C14:0) + Triacylglycerol (16:1(9Z)/16:0/20:5(5Z,8Z,11Z,14Z,17Z)) = 1,2-Diacyl-sn-glycerol(16:1(9Z)/16:0) + Phosphatidylethanolamine(14:0/20:5(5Z,8Z,11Z,14Z,17Z))

Names: Phospholipid: diacylglycerol acyltransferase (16:1(9Z)/16:0/20:5(5Z,8Z,11Z,14Z,17Z))

Source identifiers: BiGG PLDAGAT_HDE_PALM_EPA_PE_9_c
MetaNetX MNXR161483
